EC 5.1.1.17: isopenicillin-N epimerase (BRENDA)
Reaction: isopenicillin N = Penicillin N
Class: Isomerases > Racemases and epimerases > Acting on amino acids and derivatives
Synonyms: cefD2, IPN epimerase, isopenecillin N-CoA epimerase, isopenicillin N epimerase, isopenicillin N-CoA epimerase, PenN epimerase
KEGG pathways: Biosynthesis of secondary metabolites; Penicillin and cephalosporin biosynthesis
MetaCyc pathways: deacetylcephalosporin C biosynthesis

Protein:
- Streptomyces microflavus, Streptomyces clavuligerus, Amycolatopsis lactamdurans, Acremonium chrysogenum, Actinomyces sp., Acremonium chrysogenum M35 [Cantwell 1992, Yeh 1992, Jensen 1983, Usui 1989, Laiz 1990, Ullan 2002, Martin 2004, Ullan 2007, Liras 2009, Shin 2011]
- also known as Amycolatopsis lactamdurans, cefD1 and cefD2 gene products are involved in epimerization of isopenicillin N into penicillin N; Amycolatopsis lactamdurans [Ullan 2002]
- amino acid analysis reveals homology to aminotransferases; Streptomyces clavuligerus [Mehta 1994]
- and transformant strains TMCD2, TMCD26, TMCD32, TMCD39, TMCD53, TMCD242, TMCD474; Acremonium chrysogenum, Acremonium chrysogenum C10 / ATCC 48272 [Ullan 2004]
- enzyme activity is greatly reduced in ammonium-supplemented cultures; Amycolatopsis lactamdurans [Castro 1985]
- no activity in mutant N2; Acremonium chrysogenum [Ramos 1986]

Natural substrates and products:
- isopenicillin N -> penicillin N; Streptomyces microflavus, Streptomyces clavuligerus, Amycolatopsis lactamdurans, Acremonium chrysogenum, Acremonium chrysogenum C10 / ATCC 48272 [Cantwell 1992, Yeh 1992, Jensen 1983, Castro 1985, Ramos 1986, Mehta 1994, Martin 2004, Ullan 2004]
- isopenicillin N -> penicillin N (part of the cephalosporin pathway); Amycolatopsis lactamdurans, Acremonium chrysogenum, Acremonium chrysogenum C10 / ATCC 48272 [Ullan 2002]
- isopenicillin N <=> penicillin N; Streptomyces clavuligerus [Usui 1989]
- isopenicillin N <=> penicillin N (enzyme epimerizes the side chain of alpha-aminoadipic acid in isopenicillin N from the L- to the D-configuration, this is an important step since the next enzyme in the pathway, DAOCS, is unable to use isopenicillin N as substrate, in spite of the apparent minor structural difference between the two molecules); Actinomyces sp. [Liras 2009]
- isopenicillin N; comment, then products: part of the cephalosporin pathway penicillin N; Amycolatopsis lactamdurans [Laiz 1990]

Substrates and products:
- deacetoxycephalosporin C -> ? (less than 1% of activity with penicillin N); Streptomyces clavuligerus [Usui 1989]
- isopenicillin -> penicillin N; Streptomyces microflavus, Streptomyces clavuligerus, Amycolatopsis lactamdurans, Acremonium chrysogenum, Acremonium chrysogenum C10 / ATCC 48272 [Cantwell 1992, Yeh 1992, Jensen 1983, Castro 1985, Ramos 1986, Mehta 1994, Ullan 2002]
- isopenicillin <=> penicillin N; Streptomyces clavuligerus, Amycolatopsis lactamdurans [Usui 1989, Laiz 1990]
- isopenicillin N -> penicillin N; Acremonium chrysogenum [Ullan 2007]
- isopenicillin N part of the cephalosporin pathway; products: penicillin N; Amycolatopsis lactamdurans [Laiz 1990]

Cofactors:
- pyridoxal 5'-phosphate; Streptomyces clavuligerus [Mehta 1994]
- pyridoxal 5'-phosphate (1 mol of pyridoxal 5'-phosphate per mol enzyme, 1.5fold increase in activity in the presence of 0.01 mM pyridoxal 5'-phosphate); Streptomyces clavuligerus [Usui 1989]
- pyridoxal 5'-phosphate (cofactor of isopenicillin N epimerase is essential for activity and is supposed to bind the conserved amino acid sequence SXHKXL); Actinomyces sp. [Liras 2009]
- pyridoxal 5'-phosphate (putative cofactor, does not increase enzyme activity in assay system, stabilizes enzyme during purification); Streptomyces clavuligerus [Jensen 1983]
- pyridoxal 5'-phosphate stabilizes enzyme during purification, may be tightly bound to the enzyme; Amycolatopsis lactamdurans [Laiz 1990]

Inhibitors (-):
- 4-chloromercuribenzoate (1 mM, 88% inhibition); Streptomyces clavuligerus [Usui 1989]
- 4-chloromercuribenzoate 0.1 mM, 36% inhibition; Amycolatopsis lactamdurans [Laiz 1990]
- ammonium sulfate 100 mM, 47% inhibition; Amycolatopsis lactamdurans [Laiz 1990]
- Cu2+ 1 mM, complete inhibition; Amycolatopsis lactamdurans [Laiz 1990]
- D-cycloserine (1 mM, 23% inhibition); Streptomyces clavuligerus [Usui 1989]
- FAD (0.5 mM, 80% inhibition); Streptomyces clavuligerus [Usui 1989]
- Fe2+ 0.135 mM, complete inhibition; Amycolatopsis lactamdurans [Laiz 1990]
- fluorescamine (inactivation at molar ratios higher than 2); Streptomyces clavuligerus [Usui 1989]
- Hg2+ 1 mM, complete inhibition; Amycolatopsis lactamdurans [Laiz 1990]
- hydroxylamine (1 mM, 95% inhibition); Streptomyces clavuligerus [Usui 1989]
- hydroxylamine (10 mM, 68% inhibition, readdition of pyridoxal 5-phosphate causes an increase in activity to 63% of the control); Streptomyces clavuligerus [Jensen 1983]
- I- 1 mM, 27% inhibition; Amycolatopsis lactamdurans [Laiz 1990]
- iodoacetamide (1 mM, 28% inhibition); Streptomyces clavuligerus [Usui 1989]
- iodoacetamide 0.1 mM; 40% inhibition; Amycolatopsis lactamdurans [Laiz 1990]
- Iproniazid (1 mM, 25% inhibition); Streptomyces clavuligerus [Usui 1989]
- Iproniazid (10 mM, 33% inhibition); Streptomyces clavuligerus [Jensen 1983]
- isoniazid (1 mM, 23% inhibition); Streptomyces clavuligerus [Usui 1989]
- N-ethylmaleimide (1 mM, 45% inhibition); Streptomyces clavuligerus [Usui 1989]
- N-ethylmaleimide 0.1 mM; 33% inhibition; Amycolatopsis lactamdurans [Laiz 1990]
- Phenylglyoxal (1 mM, 33% inhibition); Streptomyces clavuligerus [Usui 1989]
- Zn2+ 1 mM, 50% inhibition; Amycolatopsis lactamdurans [Laiz 1990]

KM:
- 0.0024 mM for pyridoxal 5'-phosphate; Streptomyces clavuligerus [Usui 1989]
- 0.3 mM for isopenicillin N; Streptomyces clavuligerus, Actinomyces sp. [Usui 1989, Liras 2009]
- 0.78 mM for Penicillin N; Streptomyces clavuligerus, Actinomyces sp. [Usui 1989, Liras 2009]

Specific activity:
- 19.53 units, 1 unit is defined as the amount of enzyme which produces 0.001 mg of penicillin N in 1 h; Streptomyces clavuligerus [Jensen 1983]
- 92.0 units, 1 unit is the activity forming 1 ng of cephalosporin/min in a coupled assay, activity in cell extract; Acremonium chrysogenum [Ullan 2002]
- strain C10 (ATCC 48272): 93 ng of cephalosporin C formed per min and mg of protein, transformant strain TMCD2: no activity, transformant strain TMCD26: 223 ng of cephalosporin C formed per min and mg of protein, transformant strain TMCD32: no activity, transformant strain TMCD39: no activity, transformant strain TMCD53: 226 ng of cephalosporin C formed per min and mg of protein, transformant strain TMCD242: 234 ng of cephalosporin C formed per min and mg of protein, transformant strain TMCD474: 202 ng of cephalosporin C formed per min and mg of protein; Acremonium chrysogenum [Ullan 2004]
- 0.00009 µmol/min/mg (activity in cell extracts); Amycolatopsis lactamdurans [Castro 1985]
- 3.85 µmol/min/mg (isopenicillin N epimerization); Streptomyces clavuligerus [Usui 1989]
- 7.77 µmol/min/mg (penicillin N epimerization); Streptomyces clavuligerus [Usui 1989]

Expression:
- up-regulated (4% (v/v) glycerol causes the upregulation of isopenicillin N-CoA epimerase in the exponential phase); Acremonium chrysogenum [Shin 2011]

Source tissue:
- mycelium; Acremonium chrysogenum [Ullan 2004]

Subunits:
- monomer (1 * 47000, SDS-PAGE); Streptomyces clavuligerus [Usui 1989]
- monomer (1 * 60000, SDS-PAGE); Streptomyces clavuligerus [Jensen 1983]
- monomer 1 * 59000, SDS-PAGE; Amycolatopsis lactamdurans [Laiz 1990]

Molecular weight:
- 47000 Da (1 * 47000, SDS-PAGE); Streptomyces clavuligerus [Usui 1989]
- 50000 Da; Streptomyces clavuligerus [Jensen 1983]
- 50000 Da (SDS-PAGE); Actinomyces sp. [Liras 2009]
- 50000 Da (gel filtration); Streptomyces clavuligerus [Usui 1989]
- 59000 gel filtration; Amycolatopsis lactamdurans [Laiz 1990]
- 60000 Da (gel filtration); Streptomyces clavuligerus [Jensen 1983]

pH optimum:
- 7.8-8.3; Streptomyces clavuligerus [Usui 1989]
- 8.3 (isopenicillin N epimerase, standard assay mixture contains 1.4 mM isopenicillin N or penicillin N, 0.2 mM dithiothreitol, 0.1 mM pyridoxal phosphate and 50 mM pyrophosphate); Actinomyces sp. [Liras 2009]

Temperature optimum:
- 25 slightly lower activity at 20 and 30°C; Amycolatopsis lactamdurans [Laiz 1990]

pH stability:
- 4.5 9; Amycolatopsis lactamdurans [Laiz 1990]
- 5.3-10 (stable at 4°C for 24 h); Streptomyces clavuligerus [Usui 1989]

Thermal stability:
- 45 °C (rapid denaturation above); Streptomyces clavuligerus [Usui 1989]
- 60 °C (complete inactivation after 10 min); Streptomyces clavuligerus [Usui 1989]

Stability:
- unstable enzyme; Streptomyces clavuligerus [Jensen 1983]
- unstable enzyme, pyridoxal 5'-phosphate stabilizes; Amycolatopsis lactamdurans [Laiz 1990]

Storage:
- -65°C, 1 week, 61% loss of activity; Streptomyces clavuligerus [Jensen 1983]
- -70°C, 0.05 mM pyridoxal 5'-phosphate, 17 d, no loss of activity; Amycolatopsis lactamdurans [Laiz 1990]

Cloning:
- expression in Penicillium chrysogenum; Streptomyces microflavus, Streptomyces clavuligerus [Cantwell 1992, Yeh 1992]
- Penecillium chrysogenum strains are constructed expressing cefD1 (isopenecillin N-CoA synthetase), cefD2 (isopenecillin N-CoA epimerase), cefEF (deacetylcephalosporin-actyltransferase), and cefG (deacetylcephalosporin C synthetase) genes cloned from Acremonium chrysogenum. HPLC analysis of cell extracts show that transformant TA64, TA71, and TA98 accumulate intracellularly deacetylcephalosporin C and, in the last strain (TA98), also cephalosporin C.; Acremonium chrysogenum [Ullan 2007]

Purification:
- ammonium sulfate, DE-52, DEAE-Affi-gel blue, Sephadex G-200, calcium phosphate, Mono Q; Streptomyces clavuligerus [Usui 1989]
- ammonium sulfate, Sephadex G-200, DEAE-trisacryl; Streptomyces clavuligerus [Jensen 1983]
- by anion exchange chromatography, purified IPN epimerase is able to act in both orientations, leading in vitro to an equimolecular mixture of isopenicillin N and penicillin N; Actinomyces sp. [Liras 2009]
- protamine sulfate, ammonium sulfate, Sephadex G-75, Mono Q; Amycolatopsis lactamdurans [Laiz 1990]

Application:
- biotechnology (The results indicate that Penecillium chrysogenum can be used as heterologous host for the production of deacetylcephalosporin C); Acremonium chrysogenum [Ullan 2007]
- biotechnology (production of beta-lactam antibiotics); Actinomyces sp. [Liras 2009]
- medicine (the conversion of isopenicillin N into penicillin N is part of the cephalosporin biosynthesis pathway. Cephalosporin is one of the most potent beta-lactam antibiotics, widely used in the treatment of infectious diseases); Acremonium chrysogenum [Martin 2004]
- synthesis (epimerization is a rate-limiting step in cephalosporin biosynthesis in Acremonium chrysogenum. When epimerase activity is enhanced, there is a clear increase in cephalosporin production. Thus, this method provides a strategy that could easily be applied to improve industrial cephalosporin producing strains); Acremonium chrysogenum [Ullan 2004]

Names used:
- cefD2; Acremonium chrysogenum [Shin 2011]
- IPN epimerase; Acremonium chrysogenum [Ullan 2004]
- isopenecillin N-CoA epimerase; Acremonium chrysogenum [Ullan 2007]
- isopenicillin N epimerase; Acremonium chrysogenum, Actinomyces sp. [Martin 2004, Ullan 2007, Liras 2009]
- isopenicillin N-CoA epimerase; Acremonium chrysogenum [Ullan 2004, Shin 2011]
- PenN epimerase; Actinomyces sp. [Liras 2009]

KM (mM):
- 0.27 isopenicillin N; Amycolatopsis lactamdurans [Laiz 1990]

Specific activity (µmol/min/mg):
- 0.000727; Amycolatopsis lactamdurans [Laiz 1990]

Temperature Range [°C]:
- 5 45 reduced activity below 20°C or above 30°C; Amycolatopsis lactamdurans [Laiz 1990]

Temperature Stability [°C]:
- 20 40 stable for 2 h; Amycolatopsis lactamdurans [Laiz 1990]

pH Optimum:
- 7; Amycolatopsis lactamdurans [Laiz 1990]

pH Range:
- 6.5 8 strong decrease in activity above pH 8.0 and below pH 6.5; Amycolatopsis lactamdurans [Laiz 1990]

References:
[Cantwell 1992] Cantwell, C.; Beckmann, R.; Whiteman, P.; Queener, S.W.; Abraham, E.P. Isolation of deacetoxycephalosporin-c from fermentation broths of Penicillium chrysogenum transformants - construction of a new fungal biosynthetic-pathway (1992), Proc. R. Soc. Lond. B Biol. Sci., 248, 283-289.
[Yeh 1992] Yeh, W.K.; Ghag, S.K.; Queener, S.W. Enzymes for epimerization of isopenicillin N, ring expansion of penicillin N, and 3'-hydroxylation of deacetoxycephalosporin C. Function, evolution, refolding, and enzyme engineering (1992), Ann. N. Y. Acad. Sci., 672, 396-408.
[Jensen 1983] Jensen, S.E.; Westlake, D.W.S.; Wolfe, S. Partial purification and characterization of isopenicillin N epimerase activity from Streptomyces clavuligerus (1983), Can. J. Microbiol., 29, 1526-1531.
[Castro 1985] Castro, J.M.; Liras, P.; Cortes, J.; Martin, J.F. Regulation of a-aminoadipyl-cysteinyl-valine, isopenicillin N synthetase, isopenicillin N isomerase and deacetoxycephalosporin C synthetase by nitrogen sources in Streptomyces lactamdurans (1985), Appl. Microbiol. Biotechnol., 22, 32-40.
[Ramos 1986] Ramos, F.R.; Lopez-Nieto, M.J.; Martin, J.F. Coordinate increase of isopenicillin N synthetase, isopenicillin N epimerase and deacetoxycephalosporin C synthetase in a high cephalosporin-producing mutant of Acremonium chrysogenum and simultaneous loss of the three enzymes in a non-producing mutant (1986), FEMS Microbiol. Lett., 35, 123-127.
[Usui 1989] Usui, S.; Yu, C.A. Purification and properties of isopenicillin-N epimerase from Streptomyces clavuligerus (1989), Biochim. Biophys. Acta, 999, 78-85.
[Laiz 1990] Laiz, L.; Liras, P.; Castro, J.M.; Martin, J.F. Purification and characterization of the isopenicillin-N epimerase from Nocardia lactamdurans (1990), J. Gen. Microbiol., 136, 663-671.
[Mehta 1994] Mehta, P.K.; Christen, P. Homology of 1-aminocyclopropane-1-carboxylate synthase, 8-amino-7-oxononanoate synthase, 2-amino-6-caprolactam racemase, 2,2-dialkylglycine decarboxylase, glutamate-1-semialdehyde 2,1-aminomutase and isopenicillin-N-epimerase with aminotransferases (1994), Biochem. Biophys. Res. Commun., 198, 138-143.
[Ullan 2002] Ullan, R.V.; Casqueiro, J.; Banuelos, O.; Fernandez, F.J.; Gutierrez, S.; Martin, J.F. A novel epimerization system in fungal secondary metabolism involved in the conversion of isopenicillin N into penicillin N in Acremonium chrysogenum (2002), J. Biol. Chem., 277, 46216-46225.
[Martin 2004] Martin, J.F.; Ullan, R.V.; Casqueiro, J. Novel genes involved in cephalosporin biosynthesis: the three-component isopenicillin N epimerase system (2004), Adv. Biochem. Eng. Biotechnol., 88, 91-109.
[Ullan 2004] Ullan, R.V.; Casqueiro, J.; Naranjo, L.; Vaca, I.; Martin, J.F. Expression of cefD2 and the conversion of isopenicillin N into penicillin N by the two-component epimerase system are rate-limiting steps in cephalosporin biosynthesis (2004), Mol. Genet. Genomics, 272, 562-570.
[Ullan 2007] Ullan, R.V.; Campoy, S.; Casqueiro, J.; Fernandez, F.J.; Martin, J.F. Deacetylcephalosporin C production in Penicillium chrysogenum by expression of the isopenicillin N epimerization, ring expansion, and acetylation genes (2007), Chem. Biol., 14, 329-339.
[Liras 2009] Liras, P.; Demain, A.L. Enzymology of beta-lactam compounds with cephem structure produced by actinomycete (2009), Methods Enzymol., 458, 401-429.
[Shin 2011] Shin, H.Y.; Lee, J.Y.; Park, C.; Kim, S.W. Utilization of glycerol as cysteine and carbon sources for cephalosporin C production by Acremonium chrysogenum M35 in methionine-unsupplemented culture (2011), J. Biotechnol., 151, 363-368.